3-deoxy-D-manno-octulosonate biosynthesis in Escherichia coli (strain K12 / DH10B)

Class: Carbohydrate biosynthesis

Sub-pathway: 3-deoxy-D-manno-octulosonate from D-ribulose 5-phosphate
Step 2 of 3: 2-dehydro-3-deoxyphosphooctonate aldolase, gene kdsA (ECDH10B_1268), UniProt B1XAQ6, EC 2.5.1.55
  D-arabinose 5-phosphate + phosphoenolpyruvate + H2O = 3-deoxy-alpha-D-manno-2-octulosonate-8-phosphate + phosphate [RHEA:14053]
  Location: Cytoplasm
  Evidence for the pathway: by sequence model
